Relations of Homo sapiens IDH1-AS1 in Comparative Toxicogenomics Database, through Pathway Commons

IDH1-AS1 is affected by 17beta-estradiol [PMID 31614463]; entinostat [PMID 27188386]; methylmercury chloride [PMID 28001369]; valproic acid [PMID 29154799]; vorinostat [PMID 27188386].